# TM1030 regulon

Organism: Thermotoga sp. RQ2
Source: RegPrecise 3
Regulator type: Transcription factor
Regulation mode: repressor
Size: 3 genes in 1 operons
Method: comparative genomics reconstruction; positions are relative to the first gene's start codon

Regulated operons:
- TM1028-TM1029-TM1030. Site: ATTTGACTGACCAGTCAATC at -34 (score 7.1). Genes: TM1028 (TRQ2_1780): Predicted ABC transport system, ATP-binding protein; TM1029 (TRQ2_1779): Predicted ABC transport system, permease protein; TM1030 (TRQ2_1778): Predicted multidrug resistance transcription regulator, TetR family.

Biological process: Multidrug resistance
Regulator family: TetR
Regulator locus tag: TRQ2_1778
Regulog: TM1030 - Thermotogales
